Acyl-CoA synthetase short-chain family member 3, mitochondrial (gene ACSS3, UniProt A7MB45, BMDBP00367)

Organism: Bos taurus
Type: enzyme
EC: 6.2.1.1, 6.2.1.17
General function: Lipid transport and metabolism
Specific function: Activates acetate so that it can be used for lipid synthesis or for energy generation.

Reactions
Propinol adenylate + Adenosine triphosphate + Pantetheine <=> Propionyl-CoA + Adenosine monophosphate + Pyrophosphate
Propinol adenylate <=> Propionic acid + Adenosine monophosphate
Caproic acid + Adenosine triphosphate + Coenzyme A => Hexanoyl-CoA + Adenosine monophosphate + Pyrophosphate

Pathways
Mitochondrial Beta-Oxidation of Short Chain Saturated Fatty Acids (SMP0087265); Propanoate Metabolism (SMP0087248)

Associated metabolites
Acetic acid; Pyrophosphate; Acetyl-CoA